Organism: Pseudomonas aeruginosa PAO1
Location: Cytoplasmic Membrane

Protein: conserved hypothetical protein (PA0379); also called ygdD